The purine salvage pathway is an integral metabolic pathway, responsible for the regulation and availability of purines
Adenosine Deaminase Deficiency – More Than Just an Immunodeficiency. Kathryn V. Whitmore, et al. Front Immunol. 2016;7:314. PMC4985714, F1

The purine salvage pathway is an integral metabolic pathway, responsible for the regulation and availability of purines. ADA catalyzes the deamination of adenosine and deoxyadenosine, forming inosine and deoxyinosine (respectively), which can then undergo further downstream processing. Alternatively, adenosine and deoxyadenosine may be released to activate downstream pathways.
